MIBiG BGC0000801: galactoglucan

Organism: Sinorhizobium meliloti (NCBI taxon 382)
Biosynthetic class: saccharide
Locus: Z79692.1
Annotation: completeness unknown, quality questionable.

Compounds
- galactoglucan: bioactivity: exopolysaccharide

Genes, in cluster order
- CAB01954.1 (233 aa, + strand): ORF24. predicted role: biosynthetic, additional
- CAB01955.1 (537 aa, - strand): ORF23. predicted role: transport
- CAB01956.1 (325 aa, - strand): ExpE8
- CAB01932.1 (457 aa, - strand): ExpE7. predicted role: biosynthetic, additional; domains Glycos_transf_1
- CAB01933.1 (677 aa, - strand): ExpE6
- CAB01934.1 (234 aa, - strand): ExpE5
- CAB01935.1 (420 aa, - strand): ExpE4. predicted role: biosynthetic, additional; domains Glycos_transf_1
- CAB01936.1 (281 aa, - strand): ExpE3. predicted role: biosynthetic, additional
- CAB01937.1 (749 aa, - strand): ExpE2. predicted role: biosynthetic, additional; domains Glycos_transf_2
- CAB01938.1 (219 aa, - strand): ExpE1
- CAB01939.1 (473 aa, - strand): ExpD2. predicted role: transport
- CAB01940.1 (589 aa, - strand): ExpD1. predicted role: transport
- CAB01941.1 (194 aa, + strand): ExpG
- CAB01942.1 (417 aa, + strand): ExpC. predicted role: biosynthetic, additional; domains Glycos_transf_1
- CAB01943.1 (490 aa, + strand): ExpA1
- CAB01944.1 (371 aa, + strand): ExpA2. predicted role: biosynthetic, additional; domains Glycos_transf_2
- CAB01945.1 (468 aa, + strand): ExpA3. predicted role: biosynthetic, additional; domains Glycos_transf_1
- CAB01946.1 (392 aa, + strand): ExpA4
- CAB01947.1 (390 aa, + strand): ExpA5
- CAB01948.1 (394 aa, + strand): ExpA6
- CAB01949.1 (293 aa, + strand): ExpA7. predicted role: biosynthetic, additional; domains NTP_transf_3
- CAB01950.1 (187 aa, + strand): ExpA8. predicted role: biosynthetic, additional; domains dTDP_sugar_isom
- CAB01951.1 (356 aa, + strand): ExpA9. predicted role: biosynthetic, additional; domain order NAD_binding_4
- CAB01952.1 (275 aa, + strand): ExpA10. predicted role: biosynthetic, additional; domain order NAD_binding_4
- CAB01953.1 (272 aa, - strand): ORF25

References: PMID 9023225